Reaction catalysed:
- a haloacetate + H2O = a halide anion + glycolate + H(+)
Rhea reactions: a haloacetate + H2O = a halide anion + glycolate + H(+) (RHEA:11044); chloroacetate + H2O = glycolate + chloride + H(+) (RHEA:25189); fluoroacetate + H2O = fluoride + glycolate + H(+) (RHEA:30051)

Swiss-Prot proteins (4 in 3 organisms):
- Burkholderia sp: fac-dex (Q1JU72)
- Moraxella sp. (strain B): dehH1 (Q01398), dehH2 (Q01399)
- Rhodopseudomonas palustris (strain ATCC BAA-98 / CGA009): RPA1163 (Q6NAM1)

This is EC 3.8.1.3, haloacetate dehalogenase.
Class: Hydrolases (EC 3.-.-.-) > Acting on halide bonds (EC 3.8.-.-) > In C-halide compounds (EC 3.8.1.-)
